Organism: Escherichia coli O17:K52:H18 (strain UMN026 / ExPEC)

Member: 4-hydroxybenzoate octaprenyltransferase, gene ubiA (ECUMN_4574), UniProt B7NFY4, EC 2.5.1.39
  all-trans-octaprenyl diphosphate + 4-hydroxybenzoate = 4-hydroxy-3-(all-trans-octaprenyl)benzoate + diphosphate [RHEA:27782]
  Cofactors: Mg(2+)
  Location: Cell inner membrane; Multi-pass membrane protein
  Function: Catalyzes the prenylation of para-hydroxybenzoate (PHB) with an all-trans polyprenyl group. Mediates the second step in the final reaction sequence of ubiquinone-8 (UQ-8) biosynthesis, which is the condensation of the polyisoprenoid side chain with PHB, generating the first membrane-bound Q intermediate 3-octaprenyl-4-hydroxybenzoate.
  Evidence for the pathway: by sequence model
Member: Chorismate pyruvate-lyase, gene ubiC (ECUMN_4573), UniProt B7NFY3, EC 4.1.3.40
  chorismate = 4-hydroxybenzoate + pyruvate [RHEA:16505]
  Location: Cytoplasm
  Evidence for the pathway: by sequence model
Member: Ubiquinone/menaquinone biosynthesis C-methyltransferase UbiE, gene ubiE (ECUMN_4359), UniProt B7NFD6, EC 2.1.1.163, 2.1.1.201
  a 2-demethylmenaquinol + S-adenosyl-L-methionine = a menaquinol + S-adenosyl-L-homocysteine + H(+) [RHEA:42640]
  a 2-methoxy-6-(all-trans-polyprenyl)benzene-1,4-diol + S-adenosyl-L-methionine = a 5-methoxy-2-methyl-3-(all-trans-polyprenyl)benzene-1,4-diol + S-adenosyl-L-homocysteine + H(+) [RHEA:28286]
  Evidence for the pathway: by sequence model
Member: Ubiquinone biosynthesis O-methyltransferase, gene ubiG (ECUMN_2569), UniProt B7N5J4, EC 2.1.1.222, 2.1.1.64
  a 3-demethylubiquinol + S-adenosyl-L-methionine = a ubiquinol + S-adenosyl-L-homocysteine + H(+) [RHEA:44380]
  a 3-(all-trans-polyprenyl)benzene-1,2-diol + S-adenosyl-L-methionine = a 2-methoxy-6-(all-trans-polyprenyl)phenol + S-adenosyl-L-homocysteine + H(+) [RHEA:31411]
  Evidence for the pathway: by sequence model
Regulator: Probable protein kinase UbiB, gene ubiB (ECUMN_4361), UniProt B7NFD8, EC 2.7.-.-
  Location: Cell inner membrane; Multi-pass membrane protein
  Function: Is probably a protein kinase regulator of UbiI activity which is involved in aerobic coenzyme Q (ubiquinone) biosynthesis.

Pathway: ubiquinone biosynthesis (cofactor biosynthesis) in Escherichia coli O17:K52:H18 (strain UMN026 / ExPEC).
